Relations of Homo sapiens IL1B in Comparative Toxicogenomics Database, through Pathway Commons (part 3 of 3)
This database curates links between chemicals and genes. Its gene-to-gene pairs are inferred by rule, often only because both genes are linked to the same chemical, so the cited papers may not show a direct effect.

IL1B is affected by 9-cis-retinoic acid [PMID 15982314]; AACOCF3 [PMID 29642561]; AM-251 [PMID 27556861]; ATP [PMID 17404311, 18604214, 19130485, 24149798, 24158569, 26068648 and 19 more]; Ac-Tyr-Val-Ala-Asp-chloromethylketone [PMID 27297965, 33217525, 33271325]; Alkannin [PMID 30924981]; Alpha-Boswellic acid [PMID 34197882]; Altertoxin II [PMID 35405071]; Ammothamnine [PMID 34459104]; Angiotensin II [PMID 38230784]; Apafant [PMID 7575673]; Arsenic [PMID 11134558, 12928151, 16835338, 19654921, 19945496, 20940111 and 2 more]; Arsenic Trioxide [PMID 20458559, 21078271, 22535156, 23253724, 26409624, 26892147 and 15 more]; Aurin [PMID 25477506]; Aurothioglucose [PMID 15990992]; BAY11-7085 [PMID 16582018, 22549761, 24609059, 25382723, 27297965, 27567548]; BKM120 [PMID 36139627]; Bardoxolone methyl [PMID 35724838]; Bavachinin [PMID 37358659]; Belnacasan [PMID 30205151]; Benzethonium [PMID 29594315]; Beryllium [PMID 8473757, 8629860]; Bromoenol lactone [PMID 29642561]; Brusatol [PMID 29274434]; CCCP [PMID 33524445].
IL1B is affected by CGP 52608 [PMID 28238834]; CH-223191 [PMID 23625689, 30768972, 35405071, 36646296]; Ca ++ [PMID 21320518]; Calcimycin [PMID 17588137, 18958421, 21515303, 22322153, 23535185, 24131540 and 1 more]; Carbon [PMID 26276052]; Chikusetsusaponin-IV [PMID 31004595]; Chitosamine [PMID 11229466, 12681956, 15144122, 16822504, 17109745, 17238806 and 12 more]; Clonidine [PMID 12065299]; Copper [PMID 2107032, 15576237, 24690739]; Cyclopamine [PMID 30578886]; DDT [PMID 27592000]; Dehydroascorbate [PMID 16529823]; Dehydroascorbic Acid [PMID 16529823]; Delta(9)-tetrahydrocannabinol [PMID 12813001, 26733986, 31383729]; Di-n-hexyl phthalate [PMID 33043605]; Dictamnine [PMID 34861243]; Didecyldimethylammonium [PMID 32763356]; Dithiothreitol [PMID 14762100]; EC 3.1.1.4 (phospholipase A2) inhibitor [PMID 19765281]; Eicosapentaenoic Acid [PMID 9415022, 12573452, 16305726]; Enterolactone [PMID 29740324]; Erionite [PMID 23937860]; Ethylenethiourea [PMID 37236337]; Evodiamine [PMID 15710601]; Fraxinellone [PMID 25448682].
IL1B is affected by Fusaric acid [PMID 30582969]; GW 4064 [PMID 21242261, 31437187]; GW 501516 [PMID 23737761]; GW 9662 [PMID 34269108]; Glucosamine [PMID 11229466, 12681956, 15144122, 16822504, 17109745, 17238806 and 12 more]; Glucose [PMID 19505525, 19557821, 19861503, 20200188, 21988173, 23647015 and 17 more]; Goe 6976 [PMID 19281832]; Gold [PMID 36057382]; HEME [PMID 11076874, 23355332]; HU-308 [PMID 34537380]; Honokiol [PMID 21147091, 36470525]; JWH-133 [PMID 27556861, 30943136]; KN-93 [PMID 18089838]; KT 5720 [PMID 8904084]; KT 5823 [PMID 8904084]; KU-55933 [PMID 25352548]; L-ascorbic acid [PMID 16529823, 35349355]; L-proline betaine [PMID 32417162]; LY294002 [PMID 16359550, 19446813, 26974319, 30726812, 32613688]; Lasiocarpine [PMID 30465738]; Licochalcone A [PMID 16354411]; Licochalcone B [PMID 33647349]; Lithium [PMID 19951488]; Mecamylamine [PMID 29642561]; Mercury [PMID 20176347, 20600710, 37137463].
IL1B is affected by Metaproterenol [PMID 32816093]; Methanandamide [PMID 27556861]; Miglitol [PMID 20667563]; Mizoribine [PMID 29594315]; Mofezolac (TN) [PMID 9491209]; Monobutylphthalate [PMID 32015430]; Monocyte locomotion inhibitory factor [PMID 16374615]; Morphine-3-glucuronide [PMID 19833175]; N(alpha)-methyl-L-tryptophan [PMID 31054353]; N,N,N',N'-tetrakis(2-pyridylmethyl)ethylenediamine [PMID 17622302]; N-acetyl-L-cysteine [PMID 11970852, 16014734, 18403674, 19281832, 21424515, 21703343 and 33 more]; N-acetylsphingosine [PMID 27556861]; N-benzyloxycarbonyl-L-leucyl-L-leucyl-L-leucinal [PMID 14581482, 34920032]; N-formyl-L-methionyl-L-leucyl-L-phenylalanine [PMID 12946449]; N-methyl-4-phenylpyridinium [PMID 18799798, 22919443, 26114860, 26254549, 26881113, 28268219 and 17 more]; N-tosyl-L-phenylalanyl chloromethyl ketone [PMID 17136479]; NAD [PMID 29642561]; NS-398 [PMID 11286988, 12517972, 12946449, 16354411, 19580863, 21779360]; NSC 23766 [PMID 31018152]; Niacin [PMID 17516992, 19159436]; Nicotine [PMID 18082304, 20943775, 22119045, 23199342, 24095726, 27180639 and 4 more]; Nicotinic acid [PMID 17516992, 19159436]; Nonylphenol [PMID 23606268, 27260121, 32240654, 34843692, 35998786]; O-methyleugenol [PMID 32234424]; PGI3 [PMID 12573452].
IL1B is affected by PhIP [PMID 20702593]; Phosphorus [PMID 17715259]; Platelet Activating Factor [PMID 16386258, 32830409]; Polystyrenes [PMID 25102311, 26585375, 35833596]; Ranitidine bismuth citrate [PMID 11076874]; Resveratrol [PMID 9974427, 10496962, 12689943, 12871381, 15135313, 15180920 and 59 more]; Ro 31-8220 [PMID 10712238, 11854442, 18054255]; Rosiglitazone [PMID 32593899, 32613381, 33476690, 34699766]; Rosmarinic Acid [PMID 33476690]; Rutecarpine [PMID 36928891]; S-(1,2-dichlorovinyl)-L-cysteine [PMID 35811015]; S-carboxymethyl-L-cysteine [PMID 24076166]; S3I-201 [PMID 31336132]; SB 203580 [PMID 10704466, 10712238, 10903806, 11854442, 15251176, 17388968 and 14 more]; SB-202190 [PMID 15019843, 19765281, 21453744, 25382723, 27185338, 27297965 and 3 more]; SC-58125 [PMID 16529823]; SC560 [PMID 19751497]; Selenium [PMID 10802230, 17293063, 18196609, 21481475]; Silver [PMID 20064793, 20713472, 22342292, 23804405, 26968431]; Sodium salicylate [PMID 10328874]; Sucralfate [PMID 17717918]; T-2 toxin [PMID 18196609, 21453744, 31170431, 31279042]; Talc [PMID 21485829]; Thioctic Acid [PMID 24975507]; Thymol [PMID 26801986].
IL1B is affected by Thyroxine [PMID 31336132]; Tigecycline [PMID 19874226]; Tiron [PMID 16987005]; Tomentosin [PMID 32227673]; Trihexyphenidyl [PMID 32816093]; Trolox [PMID 16529823, 21211511, 29217270]; Tryptanthrine [PMID 32173427]; Tungsten carbide [PMID 18078969]; U-73122 [PMID 19281832]; U0126 [PMID 14581482, 15019843, 18617548, 22119045, 25382723, 27185338]; VX-745 [PMID 28629242]; Vitamin E [PMID 35349355]; Xanthatin [PMID 21568272]; Y-27632 [PMID 12799187, 24760326]; Zinc deficiency [PMID 1502195, 2107032, 8980878, 9368606, 12812920, 15451058 and 6 more]; [6]-Shogaol [PMID 27645308]; acetaldehyde [PMID 11344824, 17050345]; acetate ester [PMID 25053413]; acetic anhydride [PMID 25053413]; acetylleucyl-leucyl-norleucinal [PMID 17291458]; acetylsalicylic acid [PMID 12126971, 14742690, 14762100, 14976132, 16529823, 19164858 and 1 more]; acrolein [PMID 19464576, 21265103, 30204913, 30205151, 31639409, 34238121 and 1 more]; actinomycin D [PMID 9606035, 12512699, 16338976, 16365456, 16492401]; acyclovir [PMID 32816093]; adenine [PMID 25766886].
IL1B is affected by aflatoxin B1 [PMID 28789997, 32607778, 35063475]; albuterol [PMID 11112151, 32816093]; all-trans-4-oxoretinoic acid [PMID 15982314]; all-trans-retinoic acid [PMID 14646600, 15498508, 15982314, 16804330, 17118196, 26892147 and 2 more]; allantoin [PMID 32382552]; allicin [PMID 25729217]; allopurinol [PMID 23647015]; alpha-linolenic acid [PMID 16305726]; alpha-naphthoflavone [PMID 14993811, 15019843, 18617548, 21127131, 22262711]; alternariol [PMID 35405071]; aluminium hydroxide [PMID 17404311, 18604214, 22075093]; aluminium oxide [PMID 15183442, 16488289, 17618502, 25216247]; aluminium sulfate (anhydrous) [PMID 15961160, 24158569]; alvespimycin [PMID 19833175, 37586545]; amikacin [PMID 32816093]; amiloride [PMID 12065299, 12107048]; aminoguanidine [PMID 9698594, 11500085]; aminophenazone [PMID 24747151]; amiodarone [PMID 25580480, 34434487]; ammonium chloride [PMID 21051542]; ammonium nitrate [PMID 29953848]; amosite asbestos [PMID 8473757]; amphotericin B [PMID 29594315]; amrinone [PMID 9004165]; anandamide [PMID 12813001, 27556861].
IL1B is affected by andrographolide [PMID 35724838]; anthra[1,9-cd]pyrazol-6(2H)-one [PMID 12832416, 15019843, 15677771, 16359550, 16365456, 16614379 and 11 more]; anthracen-2-amine [PMID 29594315]; anti-inflammatory agent [PMID 32370492]; antimycin A [PMID 22549761, 24609059]; apigenin [PMID 24134915, 25557508, 29960001, 30016632, 36055550, 36350155]; apocynin [PMID 18403674, 19281832, 21211511, 26901245, 27393034]; aripiprazole [PMID 31476115]; aristolochic acid A [PMID 34677723]; arsenite(3-) [PMID 18191166, 23974009]; artenimol [PMID 33689708, 34655567]; asiatic acid [PMID 30802477]; aspartame [PMID 31655124]; astemizole [PMID 17517105]; atorvastatin [PMID 19482827]; auranofin [PMID 10594346]; azathioprine [PMID 24184165, 29594315]; bafilomycin A1 [PMID 24158569, 32645460]; baicalein [PMID 38230788]; baicalin [PMID 36446982]; beclomethasone [PMID 7545059, 9176529, 9371735, 10460758, 15337628]; benzatropine [PMID 32816093]; benzbromarone [PMID 21329621]; benzo[a]pyrene [PMID 14993811, 15792794, 15808406, 17879257, 20064835, 20655936 and 20 more]; benzo[a]pyrene diol epoxide I [PMID 35297523, 37436145].
IL1B is affected by benzyl bromide [PMID 20713136]; benzylpenicillin [PMID 22609641]; berberine [PMID 16391493]; beta-D-glucosamine 6-sulfate [PMID 21877189]; beta-carotene [PMID 21447443]; beta-naphthoflavone [PMID 8156173, 32151702, 32858204]; betulin [PMID 34500009]; bezafibrate [PMID 16288986, 32613381]; biperiden [PMID 32816093]; bis(2-chloroethyl) sulfide [PMID 8796382, 9187966, 10025362, 11083082, 11428645, 12481301 and 13 more]; bisoprolol [PMID 19840533]; bisphenol A [PMID 19415476, 20600708, 21574817, 21786754, 22718145, 23606268 and 50 more]; bleomycin A2 [PMID 8473757, 17177178, 22687607, 26093215, 26520185, 26526764 and 5 more]; boron nitride [PMID 30644070]; bromfenac [PMID 32816093]; bromoacetate [PMID 19753638]; bucladesine [PMID 8904084]; budesonide [PMID 7621058, 9371735, 10460758, 15337628, 18951874]; bufalin [PMID 10712238]; butan-1-ol [PMID 11854442, 29432896]; butylated hydroxyanisole [PMID 1515551]; butyric acid [PMID 33130239]; cadmium atom [PMID 18082304, 21481475, 24828341, 25808797, 31639282, 33359024 and 10 more]; cadmium dichloride [PMID 7536360, 9138684, 11076874, 15033544, 21605009, 22271428 and 16 more]; cadmium selenide [PMID 22342292].
IL1B is affected by caffeine [PMID 28089782]; calcitriol [PMID 1450407, 18515093, 19186073, 22615136, 26091108, 32147540]; calmidazolium [PMID 19281832]; cannabidiol [PMID 21542829, 27430346, 27932991, 30063756, 30793820, 31250491 and 4 more]; cannabinoid [PMID 31250491]; capsaicin [PMID 12034025, 18769453, 30244119]; capsazepine [PMID 27556861]; captan [PMID 35395341]; carazolol [PMID 30503853]; carbamate ester [PMID 19111005, 19376255, 19455394]; carbidopa [PMID 34560070]; carnosine [PMID 30802477]; carvacrol [PMID 26801986]; carvedilol [PMID 14684360]; ceftaroline [PMID 27397760]; celastrol [PMID 16769766, 25477506]; celecoxib [PMID 14762100, 16357062]; cetylpyridinium [PMID 16253096]; chloropicrin [PMID 26352163]; chloroquine [PMID 15139008, 21051542, 29594315, 31648047, 34920032]; chlorothalonil [PMID 32289622]; chlorpromazine [PMID 29594315]; chlorpyrifos [PMID 15178118, 18691654, 21549199, 23994500, 26435000, 26948828 and 12 more]; cholesterol [PMID 26296894]; choline [PMID 30116142].
IL1B is affected by chondroitin sulfate [PMID 17605605]; chromium atom [PMID 8968517]; chromium(6+) [PMID 25448439]; chrysin [PMID 18377686, 20816778, 21515303, 30016632, 34774662]; chrysin 5,7-dimethyl ether [PMID 24134915]; ciglitazone [PMID 12517972]; cilostazol [PMID 20131233]; cimetidine [PMID 12065299]; cinnamaldehyde [PMID 19524605, 21807015, 28219650, 33715048]; cinnamyl alcohol [PMID 33715048]; ciprofloxacin [PMID 9267955, 11052920, 12428247, 16148020]; cisplatin [PMID 15701814, 20463654, 20702592, 20844471, 20861081, 23603837 and 26 more]; clavulanic acid [PMID 32816093]; clionasterol [PMID 31112703]; clofibrate [PMID 12244038]; clorgyline [PMID 34560070]; cobalt atom [PMID 8968517, 18078969, 32805375]; cobalt dichloride [PMID 16504308, 19844976, 20974702, 21296072, 21779360, 24612858 and 2 more]; cobalt(2+) sulfate [PMID 20713136]; cocaine [PMID 20948987, 26558777]; colforsin daropate hydrochloride [PMID 11112151]; cordycepin [PMID 19051361, 19056796, 24346509, 36731150]; cortisol [PMID 10460758, 29594315, 33476690]; cortisone [PMID 27288094]; coumarin [PMID 32578917].
IL1B is affected by crocidolite asbestos [PMID 8473757, 9698594, 18403674, 23634900, 23937860, 24160326 and 7 more]; crotonaldehyde [PMID 20471460]; curcumin [PMID 16751071, 16819191, 17151092, 17273796, 17291458, 18549505 and 7 more]; cyanocob(III)alamin [PMID 30116142]; cycloheximide [PMID 8071060, 9606035, 11112151, 19684285, 26901245]; cyclopentanol [PMID 29953848]; cyclosporin A [PMID 25051504, 27344345, 34681664]; cypermethrin [PMID 20886500, 22528246, 35512476, 35876585, 36063984]; cyprodinil [PMID 31939705]; cytochalasin B [PMID 9698594, 17404311]; cytochalasin D [PMID 12799187, 18403674, 18604214, 24158569, 24760326, 30320338]; daidzein [PMID 17266178]; dapsone [PMID 29594315]; decabromodiphenyl ether [PMID 33675858]; delta8-THC [PMID 12813001]; deoxynivalenol [PMID 9194413, 9707511, 10344227, 12604842, 15371230, 15681167 and 30 more]; desferrioxamine B [PMID 9851740, 20801209, 32816093]; dexamethasone [PMID 7575673, 9259316, 9371735, 11112151, 11397893, 12070353 and 32 more]; dexamethasone phosphate [PMID 17931716]; dexmedetomidine [PMID 36858639]; diazinon [PMID 30978295]; diazoxon [PMID 30978295]; dibenziodolium [PMID 18403674, 19281832, 21211511, 23940760, 27393034]; dibutyl phthalate [PMID 22723514, 26586371, 29594315]; dibutylstannane [PMID 27185338].
IL1B is affected by dichromium trioxide [PMID 24885771]; diclofenac [PMID 15135310, 15705740, 22285467, 24747151, 25051504, 28138970 and 2 more]; dicoumarol [PMID 17959154]; dieckol [PMID 33051972, 33164846]; diethyl dithiophosphate [PMID 30978295]; diethyl maleate [PMID 35724838]; digitoxin [PMID 19446813]; dimethoate [PMID 23994500]; dimethyl sulfoxide [PMID 21878375, 29594315]; dioxygen [PMID 12829860, 14652683, 16368379, 22535156, 22815834, 24223152 and 4 more]; diphenhydramine [PMID 28138970, 32816093]; dipyridamole [PMID 8904084]; disulfiram [PMID 24690739, 32367036, 32712770, 33579316, 33851234]; dithianon [PMID 35395341]; dobutamine [PMID 32816093]; docosahexaenoic acid [PMID 9415022, 16305726, 25586183]; doramapimod [PMID 28629242]; doxorubicin [PMID 29803840]; doxycycline [PMID 17267227]; edaravone [PMID 15629513, 16390820, 19951488, 36343683]; ellagic acid [PMID 18377686, 20816778]; emamectin benzoate [PMID 36269090]; entacapone [PMID 32816093]; erlotinib hydrochloride [PMID 27738319]; esmolol [PMID 32816093].
IL1B is affected by etacrynic acid [PMID 35724838]; ethanol [PMID 11344824, 17887948, 23500890, 24223948, 25289771, 25927324 and 23 more]; ethylisopropylamiloride [PMID 12065299]; etodolac [PMID 32816093]; eugenol [PMID 12963494, 17509409, 20713136, 21382956, 21807015, 21939359]; famotidine [PMID 17717918]; farnesol [PMID 20304105]; farnesyl pyrophosphate [PMID 10946302]; fasudil [PMID 30088170, 30924981]; fenofibrate [PMID 32613381]; ferric oxide [PMID 24885771]; ferrosoferric oxide [PMID 24885771]; ferrostatin-1 [PMID 32593899]; fexofenadine [PMID 32816093]; finasteride [PMID 19458216]; fisetin [PMID 18958421]; flame retardant [PMID 26808241]; flavone [PMID 29960001]; flucloxacillin [PMID 28444390]; fludrocortisone [PMID 32816093]; flurbiprofen [PMID 11112151, 12517972]; flutamide [PMID 28138970, 32816093]; fluticasone [PMID 9371735, 10460758, 31822346]; folic acid [PMID 26974319, 29685624, 30116142]; formaldehyde [PMID 18082304, 27664576, 29594315].
IL1B is affected by fragrance [PMID 24768652]; fucoidan [PMID 16364234]; fullerene [PMID 22342292]; fulvestrant [PMID 16298037, 20600708, 31601247, 35439536]; gadolinium atom [PMID 34878122]; galangin [PMID 23535185]; gallic acid [PMID 33130239]; gallocatechin [PMID 26187476]; garcinol [PMID 19281832]; gefitinib [PMID 33132241]; geldanamycin [PMID 37586545]; gemcitabine [PMID 20531411, 32894642]; gemfibrozil [PMID 12244038]; genistein [PMID 18377686, 20816778]; genkwanin [PMID 34481870]; geraniol [PMID 20304105, 30254419]; geranylgeraniol [PMID 20304105]; gingerol [PMID 27645308]; glucocorticoid [PMID 12133438, 16306769]; glutathione [PMID 22385246]; glycerol [PMID 29953848]; glycolic acid [PMID 29953848]; glyoxal [PMID 33715048]; gold molecular entity [PMID 30096344]; graphite [PMID 25446327].
IL1B is affected by guggulsterone [PMID 15322087]; hapten [PMID 9714973]; harmaline [PMID 12065299]; hesperetin [PMID 24707119]; hesperidin [PMID 17400256]; hexadecanoic acid [PMID 27689324, 30794626, 32905826, 35235096]; hexane [PMID 30503853]; hinokiflavone [PMID 8882428]; hyaluronic acid [PMID 25053413]; hydrogen peroxide [PMID 15337792, 17640975, 18951874, 24759736, 27430346, 29274434 and 3 more]; hydrolysable tannin [PMID 15976037]; hydroquinone [PMID 31256213, 36646296]; hydroxysafflor yellow A [PMID 37001609]; hydroxyzine [PMID 32816093]; ibuprofen [PMID 9890559, 14586007, 15705740, 17709599]; icariin [PMID 35532261]; iloprost [PMID 16363279]; imatinib methanesulfonate [PMID 21935477, 35190838]; imiquimod [PMID 18403674, 31054998, 31082466, 31383729, 34740670]; indole-3-methanol [PMID 15811958, 27783115]; indometacin [PMID 8971655, 10388637, 10393680, 10772282, 11286988, 11950807 and 13 more]; indoprofen [PMID 34755645]; ionomycin [PMID 17572062, 17685462]; irinotecan [PMID 15956246, 26431797, 34699766]; iron molecular entity [PMID 28483490].
IL1B is affected by iron trichloride [PMID 9851740, 28512001]; isobutanol [PMID 29432896]; isocyanates [PMID 19111005]; isoniazide [PMID 28444390, 32816093, 33121995]; isophorone diisocyanate [PMID 29594315]; isoprenaline [PMID 9387890, 18487443, 19904010, 21335049, 21762681, 24286936 and 8 more]; isotretinoin [PMID 15982314, 18769122, 20436886]; isovitexin 8-C-beta-glucoside [PMID 29567563, 32382552]; jaspamide [PMID 12799187]; kaempferol [PMID 18394220, 18946510, 19367675, 28711657, 30769083, 37115092]; kahweol [PMID 31306736]; ketamine [PMID 37515540]; ketoconazole [PMID 28138970, 32816093]; ketotifen [PMID 12121561]; lactacystin [PMID 25766886]; latrunculin A [PMID 18403674]; latrunculin B [PMID 12799187]; lead diacetate [PMID 15843504]; lead(0) [PMID 22129743, 28395533, 34165617, 34189835]; lead(II) chloride [PMID 15843504]; linoleic acid [PMID 16305726]; linuron [PMID 30661753]; lipid [PMID 24065615]; lipophosphoglycan; lipopolysaccharide [PMID 1450407, 2107032, 7575673, 8186192, 8473757, 8640151 and 476 more].
IL1B is affected by lipoxin A4 [PMID 10377187, 21659618]; lithium carbonate [PMID 29594315]; lithocholic acid [PMID 18515093]; loganin [PMID 37473909]; lopinavir [PMID 17668557]; lumiracoxib [PMID 32816093]; lupeol [PMID 31112703]; luteolin [PMID 18946510, 19557821, 24134915, 25448439, 30016632, 33675858 and 2 more]; lysophosphatidylcholine [PMID 34293432]; madecassoside [PMID 37087747]; magnesium dihydroxide [PMID 17404311, 18604214, 22075093]; magnesium sulfate [PMID 29594315]; malathion [PMID 24810974, 25180440, 28987951, 37047231]; mancozeb [PMID 16112155]; manganese(II) chloride [PMID 27427241, 28539244]; manoalide [PMID 7575673]; manumycin A [PMID 21211511]; masoprocol [PMID 12573452, 21211511]; matrix metalloproteinase inhibitor [PMID 19765281]; mebendazole [PMID 32816093]; medroxyprogesterone acetate [PMID 20843944]; mefenamic acid [PMID 10393680]; melatonin [PMID 30595364]; melittin [PMID 22973906]; melphalan [PMID 22363485].
IL1B is affected by menaquinone [PMID 20460758]; mepanipyrim [PMID 31939705]; mercury dichloride [PMID 9138684, 20049214, 21051542, 26409624, 29594315]; mesalamine [PMID 10743803, 16306769]; metal atom [PMID 16786165]; metformin [PMID 16385087, 21316309]; methamphetamine [PMID 19945523]; methotrexate [PMID 17379860, 19100307, 21678067, 24065615, 24444433, 25330300 and 9 more]; methyl methacrylate [PMID 17498896]; methylarsonous acid [PMID 19945496, 20045430, 20886546, 22015448, 27321306, 28823542]; methylisothiazolinone [PMID 31629900]; methylmercury compound [PMID 20600710, 21868305]; mevalonic acid [PMID 10946302, 17075836]; mevastatin [PMID 10946302]; microcystin-LR [PMID 33474710, 34438504]; mifepristone [PMID 9371735]; misoprostol [PMID 19273625]; mitomycin C [PMID 1502195]; mometasone furoate [PMID 10460758]; monascin [PMID 23331247]; moxifloxacin [PMID 16352735]; muramyl dipeptide [PMID 15905553, 17404311]; myo-inositol hexakisphosphate [PMID 38000455]; nalidixic acid [PMID 16148020]; naloxone [PMID 19458216].
IL1B is affected by naproxen [PMID 14762100, 15705740]; naringin [PMID 24131540]; nefazodone [PMID 32816093]; nelfinavir [PMID 17668557]; nevirapine [PMID 32816093]; nickel atom [PMID 19781536, 23195993, 24768652, 25583101, 31639282, 31943712 and 1 more]; nickel dichloride [PMID 11378323, 18437699, 21569788, 23090859, 24158569, 24612858 and 4 more]; nickel sulfate [PMID 11033066, 11114790, 11751209, 14650623, 16166746, 16314067 and 9 more]; niclosamide [PMID 33524445]; nicotinamide [PMID 22385246, 29594315]; nifedipine [PMID 28138970]; nigericin [PMID 18403674, 23430110, 29642561, 32367036]; nimesulide [PMID 12121561, 12126971, 12946449, 19638440, 32816093]; nitric oxide [PMID 10909967, 14762100]; nitrofurazone [PMID 29594315]; nitrogen dioxide [PMID 9363475]; nitroprusside [PMID 11076874, 28484287]; nitrososulfamethoxazole [PMID 28444390]; norfloxacin [PMID 16148020]; o-anisidine [PMID 28089782]; ochratoxin A [PMID 18289624, 18308354]; octanoic acid [PMID 30842373]; ofloxacin [PMID 16148020]; okadaic acid [PMID 11591705, 35577138]; oleanolic acid [PMID 32894642].
IL1B is affected by oleic acid [PMID 36423729]; oligomycin [PMID 22549761, 24609059]; ozone [PMID 7598938, 9439717, 10593593, 14701711, 14754758, 15570426 and 21 more]; p-cresol [PMID 12427124, 16954166]; paclitaxel [PMID 17174526, 28242239, 31993881, 35921949, 36966900]; paliperidone palmitate [PMID 32816093]; paracetamol [PMID 11826401, 12051698, 12153990, 12512699, 14550746, 14557383 and 24 more]; paraquat [PMID 15135310, 20498031, 23159886, 23510834, 23969119, 24521700 and 42 more]; parathion [PMID 23377347, 30978295]; parathion-methyl [PMID 26948828]; paricalcitol [PMID 17715259]; paroxetine [PMID 32020710]; parthenolide [PMID 24444433]; patulin [PMID 18308354, 33217525]; pazopanib [PMID 33271325]; penbutolol [PMID 32816093]; pentachlorophenol [PMID 27592000, 35550411]; pentamidine [PMID 29594315]; pentetic acid [PMID 28512001]; peptidoglycan [PMID 12574323, 15860229]; perfluorobutyric acid [PMID 36251517]; perfluorodecanoic acid [PMID 36423729]; perfluorooctane-1-sulfonic acid [PMID 22269386, 27288094]; perfluorooctanoic acid [PMID 19051282, 22322153, 27682001, 31904477, 35066053, 36251517 and 1 more]; perindopril [PMID 19840533].
IL1B is affected by phenobarbital [PMID 19084549, 19159669]; phenol [PMID 8006454]; phenylarsine oxide [PMID 9266823, 10515888, 10802230]; phenytoin [PMID 8971655]; phloretin [PMID 21051542]; phorbol 13-acetate 12-myristate [PMID 9122163, 12812920, 16374615, 17572062, 17588137, 17685462 and 21 more]; pimobendan [PMID 9004165]; pioglitazone [PMID 14586007, 30031879, 32613381, 32816093]; piperine [PMID 15531295]; piperonyl butoxide [PMID 36941454]; pirinixic acid [PMID 16288986, 19693652, 20884859]; pirprofen [PMID 32816093]; platycodin D [PMID 27743553]; poly(I:C) [PMID 17321468, 17345100, 19500611, 22771370, 23405061, 23618096 and 5 more]; poly(ethylene glycol) [PMID 24888373]; polychlorobiphenyl [PMID 29684222]; polycyclic arene [PMID 31352259]; polymyxin B2 [PMID 14993811, 18406506]; polyphenol [PMID 21289251]; potassium atom [PMID 26901245]; potassium chloride [PMID 18403674, 30320338]; potassium dichromate [PMID 18332044, 24964617]; prednisolone [PMID 9259316, 17379860]; primaquine [PMID 32816093]; procyclidine [PMID 32816093].
IL1B is affected by progesterone [PMID 17437195, 20130130, 20621171, 21540246, 21549006, 22219637 and 1 more]; propofol [PMID 35953652]; propranolol [PMID 11854442]; prostaglandin D3 [PMID 12573452]; prostaglandin E2 [PMID 11112151, 12517972, 16357062, 19273625]; prostaglandin E3 [PMID 12573452]; protein kinase inhibitor [PMID 28003376]; pterostilbene [PMID 19549798, 34474091]; puerarin [PMID 35331853]; pyrimethanil [PMID 31939705]; pyrrolidine dithiocarbamate [PMID 7539260, 8662662, 11530235, 18039960, 19626664, 21779360 and 6 more]; quartz [PMID 19697923, 27917503, 29102675, 35499148]; quercetin [PMID 12871381, 15180920, 15309432, 15930438, 17103373, 17388968 and 26 more]; quinazolines [PMID 23585867]; reparixin [PMID 15652230]; resorcinol [PMID 21697260]; ribavirin [PMID 9722937, 29594315]; riboflavin [PMID 17516992]; rifampicin [PMID 26086368, 31648047]; rofecoxib [PMID 12126971, 14762100, 15705740]; rolipram [PMID 8904084]; rotenone [PMID 15135310, 17520785, 23593274, 23645222, 25502462, 26086368 and 19 more]; rutin [PMID 18958421, 19557821]; ruxolitinib [PMID 32725971]; salicylic acid [PMID 30842373].
IL1B is affected by saponin [PMID 29274434]; saroglitazar [PMID 32613381]; sarpogrelate [PMID 34560070]; scalaradial [PMID 7575673]; senecionine [PMID 30465738]; serotonin [PMID 15802305]; sevoflurane [PMID 10422944, 35174938, 35350913, 35953652, 36047109, 37041698]; silibinin [PMID 23331247, 28914761]; silicon dioxide [PMID 8473757, 18403674, 18604214, 19022359, 19151164, 19428942 and 28 more]; silver molecular entity [PMID 29550386, 29632485, 29703973, 30096344, 34601004, 34792841]; silychristin [PMID 28914761]; simvastatin [PMID 10946302, 17075836, 20191585, 21910007, 27377765, 31260663]; sirolimus [PMID 29594315, 30205151]; sirtinol [PMID 20531350, 22385246]; sodium arsenite [PMID 8572246, 8903404, 10799907, 11835394, 12241537, 14523996 and 31 more]; sodium atom [PMID 24158569]; sodium aurothiomalate [PMID 25314295]; sodium chloride [PMID 11378323, 26800359]; sodium dichromate [PMID 17685462]; sodium dodecyl sulfate [PMID 9856837, 11378323, 33715048]; sodium fluoride [PMID 10946302]; sodium hydroxide [PMID 29953848]; sodium nitrite [PMID 16581224]; sodium stibogluconate [PMID 20102417]; sorafenib [PMID 33271325].
IL1B is affected by sotorasib [PMID 36139627]; sphingosine 1-phosphate [PMID 32401414]; spironolactone [PMID 16528473]; stavudine [PMID 17668557]; streptozocin; strychnine [PMID 29642561]; styrene [PMID 24086524]; succimer [PMID 26378955]; sulfasalazine [PMID 12133438, 15955209, 16614379, 20884048, 29594315]; sulforaphane [PMID 16905640, 21382956, 26833863, 30965051, 32387680, 35724838]; sulindac [PMID 10328874, 11318944, 12628509, 16159934]; surfactin peptide [PMID 20833156]; tacrolimus hydrate [PMID 29594315]; tamibarotene [PMID 9873234, 15498508]; tamoxifen [PMID 15180920, 16298037, 17516992, 19457130]; taurine [PMID 30237538]; telmisartan [PMID 22124178]; terbutaline [PMID 9258252]; terpene [PMID 24073415]; tert-butyl hydroperoxide [PMID 15336504, 15705740, 28063877, 29111459]; testosterone [PMID 20621171]; tetrachloro-1,4-benzoquinone [PMID 26901245, 27413111, 28238930, 30378427]; tetrachloromethane; tetracycline [PMID 17267227]; tetrafluoroethene [PMID 19895882].
IL1B is affected by tetraphene [PMID 8156173]; thalidomide [PMID 15863203]; thapsigargin [PMID 30796460]; theophylline [PMID 12070353, 15337792, 18951874]; thioacetamide [PMID 27605418]; thiostrepton [PMID 22321511]; thiram [PMID 33715048]; thymoquinone [PMID 31935363]; tienilic acid [PMID 32816093]; tipifarnib [PMID 21430599]; titanium atom [PMID 8968517, 21173747]; titanium dioxide [PMID 19695317, 22342292, 22939914, 23409001, 23557971, 23565150 and 6 more]; tofacitinib [PMID 22941906, 33130239]; tolterodine tartrate [PMID 32816093]; toluene 2,4-diisocyanate [PMID 1699434, 24964617, 29846729, 29940203]; trametinib [PMID 36139627]; trazodone [PMID 32816093]; triamcinolone acetonide [PMID 10460758, 15337628]; tributylstannane [PMID 25382723, 29951691, 35405286, 36319700]; trichloroacetic acid [PMID 29953848]; trichostatin A [PMID 12070353, 16365456, 19281832]; triclosan [PMID 9584910, 16253096, 26048654, 30510588, 32143076, 32321163 and 1 more]; triglyceride [PMID 9312173]; troglitazone [PMID 7956951, 9312173, 11457450, 12468449, 15135310, 19631733 and 3 more]; tropisetron [PMID 24374478].
IL1B is affected by trovafloxacin [PMID 10822086]; tubocurarine [PMID 22119045]; tungsten molecular entity [PMID 28666766]; ubiquinone-0 [PMID 36847822]; ubiquinones [PMID 17516992]; urethane [PMID 18082304]; usnic acid [PMID 22777745]; valproic acid [PMID 29154799, 30404997, 32816093]; varespladib methyl [PMID 19765281]; verbascose [PMID 33130239]; vorinostat [PMID 16377638, 18769122]; warfarin [PMID 20460758, 29594315]; withaferin A [PMID 24632454, 37467946]; wortmannin [PMID 16359550, 25352548]; xanthohumol [PMID 31629901]; zafirlukast [PMID 32816093]; zearalenone [PMID 35090964]; zerumbone [PMID 27567548]; zidovudine [PMID 9184656, 17668557]; zinc dichloride [PMID 9138684, 27427241]; zinc molecular entity [PMID 24035972]; zinc oxide [PMID 24631018]; zinc protoporphyrin [PMID 20131233, 36858639]; zinc sulfate [PMID 14650623, 22722935, 32712770]; ziram [PMID 32712770].
IL1B is affected by zoledronic acid [PMID 24714768, 28871336].
IL1B is in a complex with AHR; RORA.